# Gibberellin A14 <=> Gibberellin A37 open lactone
KEGG reaction R06324

## Equation
Gibberellin A14 <=> Gibberellin A37 open lactone

## Compounds
- Gibberellin A14 (C11858, C20H28O5)
- Gibberellin A37 open lactone (C11859, C20H28O6)

## Substrate-product pairs
- Gibberellin A14 / Gibberellin A37 open lactone (RC00257)

## Pathways
- Diterpenoid biosynthesis (map00904)
- Metabolic pathways (map01100)
- Biosynthesis of secondary metabolites (map01110)

## Modules
- Gibberellin A1 biosynthesis, GGPP => GA1 (M00929)

## Orthologs
- cytochrome P450 monooxygenase 2 (P450II, CYP68B, K12918)

## Comment
- GA 20-oxidase(2-oxoglutarate dependent dioxygenase),GA20ox
